Receptor: Tspan12
Organism: Mus musculus
Protein name: Tetraspanin-12

Ligands in cell-cell communication lists:
- App (Amyloid-beta precursor protein): listed by CellTalkDB, LIANA mouse consensus; PMID 28066176
- Adam10 (Disintegrin and metalloproteinase domain-containing protein 10): listed by LIANA mouse consensus